Shtn1 (MGI:MGI:1918903)
GO-CAM causal activity model. Organism: Mus musculus.

Annotated activities:
- Shtn1 acts causally upstream of or within regulation of establishment of cell polarity [genetic interaction: PMID 23864681]
- Shtn1 acts causally upstream of or within regulation of neuron migration [genetic interaction: PMID 23864681]
- Shtn1 acts causally upstream of or within membrane depolarization [sequence orthology: PMID 17030985]
- Shtn1 acts causally upstream of or within axonogenesis [sequence orthology: GO_REF:0000008]
- Shtn1 has protein binding; input Kif20b [physical interaction: PMID 23864681]
Other statements:
- Shtn1 (located in axonal growth cone) [direct assay: PMID 23864681]
- Shtn1 (located in growth cone) [sequence orthology: PMID 17030985]
- Shtn1 (located in microtubule) [sequence orthology: PMID 23864681]